MNXR131884: ubiquitinyl hydrolase 1

Reaction: Ubiquitin fused C-terminal to alanine-tryptophan (MNXM169359) + H2O (WATER) = Ala-Trp (MNXM729883) + Ubiquitin (MNXM906)
Not balanced or not checked.
EC numbers: 3.4.19.12 (ubiquitinyl hydrolase 1)

The same reaction in each source database:
- SABIO-RK 13252: H2O + Ubiquitin fused C-terminal to alanine-tryptophan = Ubiquitin + Ala-Trp
